Dihydroorotase (gene PYRC, UniProt A1A9V7, HMDBP12495); also called DHOase

Organism: Escherichia coli APEC O1
EC: 3.5.2.3
Specific function: Catalyzes the reversible cyclization of carbamoyl aspartate to dihydroorotate.
Domains: Amidohydro_1 (PF01979)

Pathways
Biosynthesis of cofactors (map01240); Pyrimidine metabolism (map00240); UMP biosynthesis via de novo pathway

Associated metabolites
Carbamoyl

Gene Ontology
Biological process: 'de novo' UMP biosynthetic process; pyrimidine nucleobase biosynthetic process
Molecular function: zinc ion binding; dihydroorotase activity

References
PMID 17293413